EC 1.8.5.4: sulfide:quinone reductase (BRENDA) (part 4 of 4)
Reaction: n HS- + n quinone

Cloning:
- expressed in Escherichia coli; Caldivirga maquilingensis, Cupriavidus pinatubonensis [Lencina 2013, Xin 2016]
- expressed in Escherichia coli BL21(DE3) cells; Acidithiobacillus ferrooxidans, Rhodobacter capsulatus, Aphanothece halophytica, Pseudanabaena limnetica, Homo sapiens [Zhang 2009, Griesbeck 2002, Bronstein 2000, Schuetz 1997, Zhang 2014, Bauzai 2013, Landry 2017, Jackson 2015]
- expressed in Escherichia coli BL21(DE3) or Rosetta-gami(DE3) cells as a thioredoxin-fusion protein in inclusion bodies in an inactive form; Acidithiobacillus ferrooxidans [Wakai 2007]
- expressed in Escherichia coli BL21(DE3) pLysScells; Chlorobaculum tepidum [Shuman 2016]
- expressed in Saccharomyces cerevisiae; Arenicola marina [Theissen 2008]
- expressed in the Rhodobacter capsulatus SB1003 sqr deletion mutant; Sulfurimonas denitrificans [Han 2016]
- expression at low temperature in Escherichia coli by using an optimized synthetic gene and cold-adapted chaperonins; Homo sapiens [Jackson 2012]
- expression in Escherichia coli; Acidithiobacillus ferrooxidans, Caldivirga maquilingensis, Homo sapiens [Cherney 2012, Lencina 2013, Libiad 2014]
- gene ht2, quantitative RT-PCR enzyme expression analysis; Schizosaccharomyces pombe [Zhang 2021]
- gene sqr, recombinant expression of GFP-tagged wild-type and mutant enzymes in Escherichia coli strain BL21(DE3); Cupriavidus pinatubonensis [Gao 2017]
- gene sqr, recombinant expression of His- or FLAG-tagged wild-type and mutant enzymes in Escherichia coli strain C43(DE3); Caldivirga maquilingensis [Lencina 2020]
- gene sqr, recombinant expression of His6-tagged wild-type enzyme and mutants in Escherichia coli; Thiobacillus denitrificans [Chen 2017]
- gene sqrF, recombinant expression of StrepII-tagged enzyme point mutants in Escherichia coli S17-1 lambda pir cell line and in Thiocapsa roseopersicina cells; Thiocapsa roseopersicina [Duzs 2021]

Purification:
- ammonium sulfate precipitation, Hi-Trap column chromatography, and Superdex 200 gel filtration; Acidithiobacillus ferrooxidans [Zhang 2009]
- ammonium sulfate precipitation, phenyl-Toyopearl column chromatography, and TSKgel G3000 gel filtration; Acidithiobacillus ferrooxidans [Wakai 2007]
- ammonium sulfate precipitation, phenyl-TSK column chromatography, T SK-gel filtration and analytical gel filtration; Pseudanabaena limnetica [Arieli 1994]
- DEAE-cellulose column chromatography and Mono Q column chromatography; Rhodobacter capsulatus [Schuetz 1997]
- HiTrap IMAC column chromatography and Q Sepharose column chromatography; Homo sapiens [Jackson 2015]
- MonoQ column chromatography and TSK 4000 gel filtration; Aquifex aeolicus [Marcia 2009]
- MonoQ column chromatography, TSK-1 gel filtration, and TSK-2 gel filtration; Aquifex aeolicus [Marcia 2010a]
- Ni-NTA column chromatography; Arenicola marina, Chlorobaculum tepidum [Theissen 2008, Shuman 2016]
- Ni-NTA column chromatography, gel filtration; Rhodobacter capsulatus [Griesbeck 2002]
- nickel affinity column chromatography; Acidithiobacillus ferrooxidans [Zhang 2014]
- nickel affinity column chromatography and Superdex 200 gel filtration; Homo sapiens [Mishanina 2015, Landry 2017]
- nickel affinity column chromatography, and Superdex 200 gel filtration; Acidithiobacillus ferrooxidans [Bauzai 2013]
- recombinant His-tagged wild-type and mutant enzymes from Escherichia coli strain C43(DE3) by nickel affinity chromatography, dialysis, ultracentrifugation at 230000 x g, followed by solubilization with dodecyl-beta-D-maltoside and another step of nickel affinity chromatography; Caldivirga maquilingensis [Lencina 2020]
- recombinant His6-tagged wild-type enzyme and mutants from Escherichia coli by nickel affinity chromatography; Thiobacillus denitrificans [Chen 2017]
- recombinant StrepII-tagged enzyme point mutants from Thiocapsa roseopersicina cells by affinity chromatography to homogeneity; Thiocapsa roseopersicina [Duzs 2021]

Application:
- environmental protection (anaerobic treatment of sulphate rich wastewater results in high amount of sulfide in liquid phase and gaseous phase. Sulfide is malodorous in gaseous phase and toxic even at very low concentrations in liquid phase and causes objectionable environmental issues. Sulfide present in the up-flow anaerobic sludge blanket (UASB)-treated post tanning wastewater is oxidized into elemental sulfur using sulfide:quinone oxidoreductase (SQR) immobilized on functionalized carbon-silica matrix (FCSM) in a packed bed reactor. Optimum conditions for immobilization of SQR onto FCSM are pH, 7.0, 40°C, and 10mg/g SQR during 240 min. The immobilization of SQR onto FCSM obeys the Langmuir isotherm model. The maximum sulfide oxidation is 99% at HRT of 15 h with residual sulfide of 2.4 mg/l. The formation of elemental Sulphur is confirmed by XRD studies); Alkalihalobacillus clausii [Mannacharaju 2020]
- medicine (termination of endogenous H2S signalling in the colonic muscularis externa occurs via catabolism to thiosulfate and sulfate partially via a mechanism involving sulfide:quinone reductase. In the brain, H2S signal termination occurs partially through protein sequestration and partially through catabolism not involving sulfide:quinone reductase); Mus musculus [Linden 2012]

Names used:
- CmSQR; Caldivirga maquilingensis [Lencina 2020]
- CpSQR; Cupriavidus pinatubonensis [Gao 2017]
- CT1087; Chlorobaculum tepidum [Shuman 2016]
- HMT2; Schizosaccharomyces pombe [Zhang 2021]
- III SQR; Caldivirga maquilingensis [Lencina 2020]
- membrane-bound sulfide:quinone oxidoreductases; Thiocapsa roseopersicina [Duzs 2021]
- SQOR; Homo sapiens [Jackson 2015]
- SQR; Acidithiobacillus ferrooxidans, Paracoccus denitrificans, Aquifex aeolicus, Rhodobacter capsulatus, Acidianus ambivalens, Arenicola marina, Chlorobaculum thiosulfatiphilum, Aphanothece halophytica, Pseudanabaena limnetica, Caldivirga maquilingensis, Cupriavidus pinatubonensis, Chlorobaculum tepidum, Sulfurimonas denitrificans, Homo sapiens, Exiguobacterium aurantiacum, Alkalihalobacillus clausii, Thiocapsa roseopersicina, Synechococcus sp. PCC 7002, Thiobacillus denitrificans, Schizosaccharomyces pombe [Zhang 2009, Schuetz 1998, Nuebel 2000, Griesbeck 2002, Brito 2009, Wakai 2007, Theissen 2008, Shahak 1992, Schuetz 1999, Bronstein 2000, Arieli 1994, Schuetz 1997, Marcia 2010b, Lencina 2013, Zhang 2014, Bauzai 2013, Xin 2016, Harb 2015, Shuman 2016, Han 2016, Mishanina 2015, Landry 2017, Gao 2017, Mahesh 2020, Mannacharaju 2020]
- SQR; further papers [Lencina 2020, Duzs 2021, Liu 2020, Chen 2017, Zhang 2021]
- Sqrdl; Rattus norvegicus, Mus musculus [Ackermann 2011, Ackermann 2014]
- sqrF; Thiocapsa roseopersicina [Duzs 2021]
- Suden_1879 (isoform); Sulfurimonas denitrificans [Han 2016]
- Suden_2082 (isoform); Sulfurimonas denitrificans [Han 2016]
- Suden_619 (isoform); Sulfurimonas denitrificans [Han 2016]
- sulfide quinone oxidoreductase; Aquifex aeolicus, Homo sapiens [Harb 2015, Mishanina 2015, Landry 2017]
- sulfide quinone reductase; Aquifex aeolicus [Harb 2015]
- sulfide-quinone oxidoreductase; Schizosaccharomyces pombe [Zhang 2021]
- sulfide-quinone reductase; Rhodobacter capsulatus, Aphanothece halophytica, Pseudanabaena limnetica, Sulfurimonas denitrificans [Griesbeck 2002, Schuetz 1999, Bronstein 2000, Arieli 1994, Schuetz 1997, Han 2016]
- sulfide: quinone oxidoreductase; Homo sapiens, Exiguobacterium aurantiacum, Alkalihalobacillus clausii [Jackson 2015, Mahesh 2020, Mannacharaju 2020]
- sulfide:decylubiquinone oxidoreductase; Caldivirga maquilingensis [Lencina 2013]
- sulfide:quinone oxidoreductase; Acidithiobacillus ferrooxidans, Paracoccus denitrificans, Allochromatium vinosum, Aquifex aeolicus, Rhodobacter capsulatus, Acidianus ambivalens, Arenicola marina, Chlorobaculum thiosulfatiphilum, Geukensia demissa, Schizosaccharomyces pombe, Heteromastus filiformis, Solemya reidi, Cupriavidus pinatubonensis, Caldivirga maquilingensis, Synechococcus sp. PCC 7002, Thiobacillus denitrificans [Zhang 2009, Schuetz 1998, Reinartz 1998, Nuebel 2000, Griesbeck 2002, Brito 2009, Marcia 2010a, Wakai 2007, Theissen 2008, Shahak 1992, Cherney 2010, Theissen 2003, Marcia 2009, Marcia 2010b, Gao 2017, Lencina 2020, Liu 2020, Chen 2017]
- sulfidequinone reductase-like protein; Mus musculus, Rattus norvegicus [Ackermann 2014]
- TrSqrF; Thiocapsa roseopersicina [Duzs 2021]
- type I SQR; Synechococcus sp. PCC 7002 [Liu 2020]
- type III sulfide:quinone oxidoreductase; Caldivirga maquilingensis [Lencina 2020]
- type VI sulfide:quinone oxidoreductase; Thiocapsa roseopersicina [Duzs 2021]

References:
[Zhang 2009] Zhang, Y.; Cherney, M.M.; Solomonson, M.; Liu, J.; James, M.N.; Weiner, J.H. Preliminary X-ray crystallographic analysis of sulfide:quinone oxidoreductase from Acidithiobacillus ferrooxidans (2009), Acta Crystallogr. Sect. F, F65, 839-842.
[Schuetz 1998] Schuetz, M.; Klughammer, C.; Griesbeck, C.; Quentmeier, A.; Friedrich, C.G.; Hauska, G. Sulfide-quinone reductase activity in membranes of the chemotrophic bacterium Paracoccus denitrificans GB17 (1998), Arch. Microbiol., 170, 353-360.
[Reinartz 1998] Reinartz, M.; Tschape, J.; Bruser, T.; Truper, H.G.; Dahl, C. Sulfide oxidation in the phototrophic sulfur bacterium Chromatium vinosum (1998), Arch. Microbiol., 170, 59-68.
[Nuebel 2000] Nuebel, T.; Klughammer, C.; Huber, R.; Hauska, G.; Schuetz, M. Sulfide:quinone oxidoreductase in membranes of the hyperthermophilic bacterium Aquifex aeolicus (VF5) (2000), Arch. Microbiol., 173, 233-244.
[Griesbeck 2002] Griesbeck, C.; Schuetz, M.; Schoedl, T.; Bathe, S.; Nausch, L.; Mederer, N.; Vielreicher, M.; Hauska, G. Mechanism of sulfide-quinone reductase investigated using site-directed mutagenesis and sulfur analysis (2002), Biochemistry, 41, 11552-11565.
[Brito 2009] Brito, J.A.; Sousa, F.L.; Stelter, M.; Bandeiras, T.M.; Vonrhein, C.; Teixeira, M.; Pereira, M.M.; Archer, M. Structural and functional insights into sulfide:quinone oxidoreductase (2009), Biochemistry, 48, 5613-5622.
[Marcia 2010a] Marcia, M.; Langer, J.D.; Parcej, D.; Vogel, V.; Peng, G.; Michel, H. Characterizing a monotopic membrane enzyme. Biochemical, enzymatic and crystallization studies on Aquifex aeolicus sulfide:quinone oxidoreductase (2010), Biochim. Biophys. Acta, 1798, 2114-2123.
[Wakai 2007] Wakai, S.; Tsujita, M.; Kikumoto, M.; Manchur, M.A.; Kanao, T.; Kamimura, K. Purification and characterization of sulfide:quinone oxidoreductase from an acidophilic iron-oxidizing bacterium, Acidithiobacillus ferrooxidans (2007), Biosci. Biotechnol. Biochem., 71, 2735-2742.
[Theissen 2008] Theissen, U.; Martin, W. Sulfide:quinone oxidoreductase (SOR) from the lugworm Arenicola marina shows cyanide- and thioredoxin-dependent activity (2008), FEBS J., 275, 1131-1139.
[Shahak 1992] Shahak, Y.; Arieli, B.; Padan, E.; Hauska, G. Sulfide quinone reductase (SQR) activity in Chlorobium (1992), FEBS Lett., 299, 127-130.
[Schuetz 1999] Schuetz, M.; Maldener, I.; Griesbeck, C.; Hauska, G. Sulfide-quinone reductase from Rhodobacter capsulatus: requirement for growth, periplasmic localization, and extension of gene sequence analysis (1999), J. Bacteriol., 181, 6516-6523.
[Bronstein 2000] Bronstein, M.; Schuetz, M.; Hauska, G.; Padan, E.; Shahak, Y. Cyanobacterial sulfide-quinone reductase: cloning and heterologous expression (2000), J. Bacteriol., 182, 3336-3344.
[Arieli 1994] Arieli, B.; Shahak, Y.; Taglicht, D.; Hauska, G.; Padan, E. Purification and characterization of sulfide-quinone reductase, a novel enzyme driving anoxygenic photosynthesis in Oscillatoria limnetica (1994), J. Biol. Chem., 269, 5705-5711.
[Schuetz 1997] Schuetz, M.; Shahak, Y.; Padan, E.; Hauska, G. Sulfide-quinone reductase from Rhodobacter capsulatus. Purification, cloning, and expression (1997), J. Biol. Chem., 272, 9890-9894.
[Cherney 2010] Cherney, M.M.; Zhang, Y.; Solomonson, M.; Weiner, J.H.; James, M.N. Crystal structure of sulfide:quinone oxidoreductase from Acidithiobacillus ferrooxidans: insights into sulfidotrophic respiration and detoxification (2010), J. Mol. Biol., 398, 292-305.
[Theissen 2003] Theissen, U.; Hoffmeister, M.; Grieshaber, M.; Martin, W. Single eubacterial origin of eukaryotic sulfide:quinone oxidoreductase, a mitochondrial enzyme conserved from the early evolution of eukaryotes during anoxic and sulfidic times (2003), Mol. Biol. Evol., 20, 1564-1574.
[Marcia 2009] Marcia, M.; Ermler, U.; Peng, G.; Michel, H. The structure of Aquifex aeolicus sulfide:quinone oxidoreductase, a basis to understand sulfide detoxification and respiration (2009), Proc. Natl. Acad. Sci. USA, 106, 9625-9630.
[Marcia 2010b] Marcia, M.; Ermler, U.; Peng, G.; Michel, H. A new structure-based classification of sulfide:quinone oxidoreductases (2010), Proteins, 78, 1073-1083.
[Jackson 2012] Jackson, M.; Melideo, S.; Jorns, M. Human sulfide:Quinone oxidoreductase catalyzes the first step in hydrogen sulfide metabolism and produces a sulfane sulfur metabolite (2012), Biochemistry, 51, 6804-6815.
[Linden 2012] Linden, D.; Furne, J.; Stoltz, G.; Abdel-Rehim, M.; Levitt, M.; Szurszewski, J. Sulphide quinone reductase contributes to hydrogen sulphide metabolism in murine peripheral tissues but not in the CNS (2012), Br. J. Pharmacol., 165, 2178-2190.
[Cherney 2012] Cherney, M.; Zhang, Y.; James, M.; Weiner, J. Structure-activity characterization of sulfide:quinone oxidoreductase variants (2012), J. Struct. Biol., 178, 319-328.
[Ackermann 2011] Ackermann, M.; Kubitza, M.; Maier, K.; Brawanski, A.; Hauska, G.; Pina, A.L. The vertebrate homolog of sulfide-quinone reductase is expressed in mitochondria of neuronal tissues (2011), Neuroscience, 199, 1-12.
[Lencina 2013] Lencina, A.M.; Ding, Z.; Schurig-Briccio, L.A.; Gennis, R.B. Characterization of the type III sulfide:quinone oxidoreductase from Caldivirga maquilingensis and its membrane binding (2013), Biochim. Biophys. Acta, 1827, 266-275.
[Libiad 2014] Libiad, M.; Yadav, P.; Vitvitsky, V.; Martinov, M.; Banerjee, R. Organization of the human mitochondrial hydrogen sulfide oxidation pathway (2014), J. Biol. Chem., 289, 30901-30910.
[Zhang 2014] Zhang, Y.; Weiner, J. Characterization of the kinetics and electron paramagnetic resonance spectroscopic properties of Acidithiobacillus ferrooxidans sulfide quinone oxidoreductase (SQR) (2014), Arch. Biochem. Biophys., 564, 110-119 .
[Ackermann 2014] Ackermann, M.; Kubitza, M.; Hauska, G.; Pina, A.L. The vertebrate homologue of sulfide-quinone reductase in mammalian mitochondria (2014), Cell Tissue Res., 358, 779-792 .
[Bauzai 2013] Bauzai, A.; Quinonero, D.; Deya, P.; Frontera, A. On the importance of anion-pi interactions in the mechanism of sulfide quinone oxidoreductase (2013), Chem. Asian J., 8, 2708-2713 .
[Xin 2016] Xin, Y.; Liu, H.; Cui, F.; Liu, H.; Xun, L. Recombinant Escherichia coli with sulfide quinone oxidoreductase and persulfide dioxygenase rapidly oxidises sulfide to sulfite and thiosulfate via a new pathway (2016), Environ. Microbiol., 18, 5123-5136 .
[Harb 2015] Harb, F.; Prunetti, L.; Giudici-Orticoni, M.T.; Guiral, M.; Tinland, B. Insertion and self-diffusion of a monotopic protein, the Aquifex aeolicus sulfide quinone reductase, in supported lipid bilayers (2015), Eur. Phys. J. E Soft Matter, 38, 110 .
[Shuman 2016] Shuman, K.; Hanson, T. A sulfide quinone oxidoreductase from Chlorobaculum tepidum displays unusual kinetic properties (2016), FEMS Microbiol. Lett., 363, 1-8 .
[Han 2016] Han, Y.; Perner, M. Sulfide consumption in Sulfurimonas denitrificans and heterologous expression of its three sulfide-quinone reductase homologs (2016), J. Bacteriol., 198, 1260-1267 .
[Mishanina 2015] Mishanina, T.; Yadav, P.; Ballou, D.; Banerjee, R. Transient kinetic analysis of hydrogen sulfide oxidation catalyzed by human sulfide quinone oxidoreductase (2015), J. Biol. Chem., 290, 25072-25080 .
[Landry 2017] Landry, A.; Ballou, D.; Banerjee, R. H2S oxidation by nanodisc-embedded human sulfide quinone oxidoreductase (2017), J. Biol. Chem., 292, 11641-11649 .
[Jackson 2015] Jackson, M.R.; Melideo, S.L.; Jorns, M.S. Role of human sulfide quinone oxidoreductase in H2S metabolism (2015), Methods Enzymol., 554, 255-270 .
[Gao 2017] Gao, R.; Liu, H.; Xun, L. Cytoplasmic localization of sulfide quinone oxidoreductase and persulfide dioxygenase of Cupriavidus pinatubonensis JMP134 (2017), Appl. Environ. Microbiol., 83, e01820-17 .
[Mahesh 2020] Mahesh, M.; Swarnalatha, S.; Gnanamani, A.; Sekaran, G. Preparation and characterization of sulfide quinone oxidoreductase immobilized carbon matrix for the treatment of sulphide rich post-tanning wastewater (2020), Biocatal. Agricult. Biotechnol., 23, 101457 .
[Mannacharaju 2020] Mannacharaju, M.; Chittybabu, S.; Sheikh John, S.; Somasundaram, S.; Ganesan, S. Bio catalytic oxidation of sulphide laden wastewater from leather industry using sulfide Quinone oxidoreductase immobilized bio reactor (2020), Biocatal. Biotransform., 38, 123-137 .
[Lencina 2020] Lencina, A.M.; Gennis, R.B.; Schurig-Briccio, L.A. The oligomeric state of the Caldivirga maquilingensis type III sulfide quinone oxidoreductase is required for membrane binding (2020), Biochim. Biophys. Acta, 1861, 148132 .
[Duzs 2021] Duzs, A.; Miklovics, N.; Paragi, G.; Rakhely, G.; Toth, A. Insights into the catalytic mechanism of type VI sulfide quinone oxidoreductases (2021), Biochim. Biophys. Acta, 1862, 148337 .
[Liu 2020] Liu, D.; Zhang, J.; Lue, C.; Xia, Y.; Liu, H.; Jiao, N.; Xun, L.; Liu, J. Synechococcus sp. strain PCC 7002 uses sulfide quinone oxidoreductase to detoxify exogenous sulfide and to convert endogenous sulfide to cellular sulfane sulfur (2020), mBio, 11, e03420-19 .
[Chen 2017] Chen, X.; Meng, Z.; Luo, Y.; Rong, X.; Li, S. Structure and activity of sulfide quinone oxidoreductase and its mutants from Thiobacillus denitrificans ATCC 25259 (2017), Mod. Food Sci. Technol., 33, 46-55 .
[Zhang 2021] Zhang, X.; Xin, Y.; Chen, Z.; Xia, Y.; Xun, L.; Liu, H. Sulfide-quinone oxidoreductase is required for cysteine synthesis and indispensable to mitochondrial health (2021), Redox Biol., 47, 102169 .